# Kif5b (kinesin family member 5B)

Organism: Mus musculus
Source: PhosphoSitePlus regulatory sites

Modified sites with a known effect (1):
- S175 phosphorylation: CTERFVCsPDEVMDT | domain Kinesin | function: activity, inhibited | note: autoinhibition is stabilized, reduces the stall force, tunes the direction of two-motor transport | PMID 24072715

Protein type: Microtubule-binding; Motor
UniProt: Q61768
